Tetraterpenoid Biosynthesis

ModelSEED biochemistry holds 193 reactions in this class.

Broader classes: Terpenoid Biosynthesis; Secondary Metabolite Biosynthesis

Narrower classes: Apocarotenoid Biosynthesis; C40 Carotenoid Biosynthesis; Isorenieratene Biosynthesis; Lycopene Biosynthesis

Pathways whose reactions all fall in this class (38):
- β-carotene biosynthesis (2 reactions)
- β-carotene biosynthesis (engineered) (8 reactions)
- δ-carotene biosynthesis (1 reactions)
- 2,2'-dihydroxyketocarotenoids biosynthesis (6 reactions)
- astaxanthin biosynthesis (bacteria, fungi, algae) (19 reactions)
- astaxanthin biosynthesis (flowering plants) (10 reactions)
- astaxanthin dirhamnoside biosynthesis (1 reactions)
- bixin biosynthesis (5 reactions)
- canthaxanthin biosynthesis (9 reactions)
- capsanthin and capsorubin biosynthesis (6 reactions)
- chlorobactene biosynthesis (2 reactions)
- crocetin biosynthesis (7 reactions)
- crocetin esters biosynthesis (12 reactions)
- diadinoxanthin and diatoxanthin interconversion (2 reactions)
- diadinoxanthin and fucoxanthin biosynthesis (5 reactions)
- echinenone and zeaxanthin biosynthesis (Synechocystis) (6 reactions)
- flexixanthin biosynthesis (5 reactions)
- isorenieratene biosynthesis I (actinobacteria) (4 reactions)
- isorenieratene biosynthesis II (Chlorobiaceae) (2 reactions)
- lactucaxanthin biosynthesis (3 reactions)
- lauryl-hydroxychlorobactene glucoside biosynthesis (3 reactions)
- lutein biosynthesis (4 reactions)
- lycopadiene biosynthesis (7 reactions)
- myxol-2' fucoside biosynthesis (10 reactions)
- neoxanthin biosynthesis (2 reactions)
- neurosporaxanthin biosynthesis (7 reactions)
- neurosporene biosynthesis (5 reactions)
- nostoxanthin biosynthesis (2 reactions)
- okenone biosynthesis (5 reactions)
- spheroidene and spheroidenone biosynthesis (8 reactions)
- spirilloxanthin and 2,2'-diketo-spirilloxanthin biosynthesis (11 reactions)
- superpathway of carotenoid biosynthesis in plants (43 reactions)
- synechoxanthin biosynthesis (12 reactions)
- trans-lycopene biosynthesis I (6 reactions)
- trans-lycopene biosynthesis II (oxygenic phototrophs and green sulfur bacteria) (18 reactions)
- violaxanthin, antheraxanthin and zeaxanthin interconversion (12 reactions)
- zeaxanthin biosynthesis (4 reactions)
- zeaxanthin-β-D-diglucoside biosynthesis (4 reactions)